3-Carboxy-cis,cis-muconate (cpd00856) in ModelSEED biochemistry

formula C7H3O6, charge -3, mass 183.0; SMILES O=C([O-])/C=C\C(=C/C(=O)[O-])C(=O)[O-]; InChIKey KJOVGYUGXHIVAY-BXTBVDPRSA-K

Synonyms: (1E,3Z)-buta-1,3-diene-1,2,4-tricarboxylate; 3-carboxy-cis,cis-muconate trianion; cis,cis-butadiene-1,2,4-tricarboxylate; beta-Carboxy-cis,cis-muconate; beta-carboxy-cis,cis-muconate; cis,cis-Butadiene-1,2,4-tricarboxylate

KEGG C01163; MetaCyc CPD-245; ChEBI 57496; BiGG CCbuttc

Formed in:
- O2 + Protocatechuate => 2 H+ + 3-Carboxy-cis,cis-muconate (rxn01192, EC 1.13.11.3)
- 4-Carboxymuconolactone <=> H+ + 3-Carboxy-cis,cis-muconate (rxn02369, EC 5.5.1.2)
Consumed in:
- H+ + 3-Carboxy-cis,cis-muconate => 4-Carboxy-2,5-dihydro-2-oxofuran-5-acetate (rxn02370, EC 5.5.1.5)